MTRNR2L2 (MT-RNR2-like 2)
Signalling relations curated in SPIKE. Organism: Homo sapiens.

Member of: Humanin (family)